Curated lipid reactions of one Mycobacterium tuberculosis H37Rv enzyme (SwissLipids):

- di-(9Z)-octadecenoylglycerol + (9Z)-octadecenoyl-CoA => CoA + 1,2,3-tri-(9Z-octadecenoyl)-sn-glycerol [RHEA:45781]

Name of this entry: Rv2285 (Putative diacyglycerol O-acyltransferase Rv2285, P9WKB5), Mycobacterium tuberculosis H37Rv.